Air Pollutants (part 9 of 49)
Mus musculus, Comparative Toxicogenomics Database, MeSH D000393

- [Air Pollutants results in increased abundance of Particulate Matter] which results in increased expression of CIART mRNA (PMID 33241196)
- [Air Pollutants results in increased abundance of Soot] which results in decreased expression of CIART mRNA (PMID 34911549)
- [Air Pollutants results in increased abundance of [Ozone co-treated with Soot]] which results in increased expression of CIB1 mRNA (PMID 34911549)
- [Air Pollutants results in increased abundance of [Ozone co-treated with Soot]] which results in increased expression of CIBAR1 mRNA (PMID 34911549)
- [Air Pollutants results in increased abundance of [Ozone co-treated with Soot]] which results in increased expression of CIBAR2 mRNA (PMID 34911549)
- [Air Pollutants results in increased abundance of Particulate Matter] which results in increased expression of CIC mRNA (PMID 32579111)
- [Air Pollutants results in increased abundance of [Ozone co-treated with Soot]] which results in decreased expression of CIDEA mRNA (PMID 34911549)
- [Air Pollutants results in increased abundance of Ozone] which results in decreased expression of CIDEA mRNA (PMID 34911549)
- [Air Pollutants results in increased abundance of [Ozone co-treated with Soot]] which results in decreased expression of CIDEC mRNA (PMID 34911549)
- [Air Pollutants results in increased abundance of [Ozone co-treated with Soot]] which results in decreased expression of CIITA mRNA (PMID 34911549)
- [Air Pollutants results in increased abundance of Ozone] which results in decreased expression of CIITA mRNA (PMID 34911549)
- [Air Pollutants results in increased abundance of [Ozone co-treated with Soot]] which results in increased expression of CILP mRNA (PMID 34911549)
- [Air Pollutants results in increased abundance of Ozone] which results in increased expression of CILP mRNA (PMID 27106289, 34911549)
- [Air Pollutants results in increased abundance of Ozone] which results in decreased expression of CILP2 mRNA (PMID 34911549)
- [Air Pollutants results in increased abundance of [Ozone co-treated with Soot]] which results in increased expression of CIP2A mRNA (PMID 34911549)
- [Air Pollutants results in increased abundance of Ozone] which results in increased expression of CIP2A mRNA (PMID 34911549)
- [Air Pollutants results in increased abundance of Particulate Matter] which results in decreased expression of CIP2A mRNA (PMID 36008994)
- [Air Pollutants results in increased abundance of Soot] which results in increased expression of CIP2A mRNA (PMID 34911549)
- [Air Pollutants results in increased abundance of [Ozone co-treated with Soot]] which results in decreased expression of CIRBP mRNA (PMID 34911549)
- [Air Pollutants results in increased abundance of Ozone] which results in decreased expression of CIRBP mRNA (PMID 34911549)
- [Air Pollutants results in increased abundance of Particulate Matter] which results in increased expression of CIRBP mRNA (PMID 29883952)
- [Air Pollutants results in increased abundance of [Ozone co-treated with Soot]] which results in increased expression of CISD3 mRNA (PMID 34911549)
- [Air Pollutants results in increased abundance of Particulate Matter] which results in increased expression of CISH mRNA (PMID 36008994)
- [Air Pollutants results in increased abundance of [Ozone co-treated with Soot]] which results in increased expression of CIT mRNA (PMID 34911549)
- [Air Pollutants results in increased abundance of Ozone] which results in increased expression of CIT mRNA (PMID 34911549)
- [Air Pollutants results in increased abundance of Particulate Matter] which results in decreased expression of CIT mRNA (PMID 36008994)
- [Air Pollutants results in increased abundance of Particulate Matter] which results in increased expression of CIT mRNA (PMID 32579111)
- [Air Pollutants results in increased abundance of Particulate Matter] which results in increased expression of CITED4 mRNA (PMID 32579111)
- [Air Pollutants results in increased abundance of Particulate Matter] which results in increased expression of CIZ1 mRNA (PMID 32579111)
- [Air Pollutants results in increased abundance of [Ozone co-treated with Soot]] which results in increased expression of CKAP2 mRNA (PMID 34911549)
- [Air Pollutants results in increased abundance of Ozone] which results in increased expression of CKAP2 mRNA (PMID 27106289, 34911549)
- [Air Pollutants results in increased abundance of Particulate Matter] which results in decreased expression of CKAP2 mRNA (PMID 36008994)
- [Air Pollutants results in increased abundance of Particulate Matter] which results in increased expression of CKAP2 mRNA (PMID 34356074)
- [Air Pollutants results in increased abundance of [Ozone co-treated with Soot]] which results in increased expression of CKAP2L mRNA (PMID 34911549)
- [Air Pollutants results in increased abundance of Ozone] which results in increased expression of CKAP2L mRNA (PMID 27106289, 34911549)
- [Air Pollutants results in increased abundance of Particulate Matter] which results in decreased expression of CKAP2L mRNA (PMID 36008994)
- [Air Pollutants results in increased abundance of Soot] which results in increased expression of CKAP2L mRNA (PMID 34911549)
- [Air Pollutants results in increased abundance of [Ozone co-treated with Soot]] which results in increased expression of CKAP4 mRNA (PMID 34911549)
- [Air Pollutants results in increased abundance of Ozone] which results in increased expression of CKAP4 mRNA (PMID 34911549)
- [Air Pollutants results in increased abundance of Ozone] which results in increased expression of CKAP5 mRNA (PMID 34911549)
- [Air Pollutants results in increased abundance of Particulate Matter] which results in increased expression of CKM mRNA (PMID 32780721)
- [Air Pollutants results in increased abundance of [Ozone co-treated with Soot]] which results in increased expression of CKMT1 mRNA (PMID 34911549)
- [Air Pollutants results in increased abundance of Ozone] which results in increased expression of CKMT1 mRNA (PMID 34911549)
- [Air Pollutants results in increased abundance of Particulate Matter] which results in decreased expression of CKMT1 mRNA (PMID 29883952)
- [Air Pollutants results in increased abundance of Particulate Matter] which results in increased expression of CKMT2 mRNA (PMID 32780721)
- [Air Pollutants results in increased abundance of [Ozone co-treated with Soot]] which results in increased expression of CKS1B mRNA (PMID 34911549)
- [Air Pollutants results in increased abundance of Ozone] which results in increased expression of CKS1B mRNA (PMID 27106289, 34911549)
- [Air Pollutants results in increased abundance of [Ozone co-treated with Soot]] which results in increased expression of CKS2 mRNA (PMID 34911549)
- [Air Pollutants results in increased abundance of Ozone] which results in increased expression of CKS2 mRNA (PMID 34911549)
- [Air Pollutants results in increased abundance of Particulate Matter] which results in decreased expression of CKS2 mRNA (PMID 36008994)
- [Air Pollutants results in increased abundance of Particulate Matter] which results in increased expression of CLASP1 mRNA (PMID 32579111)
- [Air Pollutants results in increased abundance of [Ozone co-treated with Soot]] which results in increased expression of CLBA1 mRNA (PMID 34911549)
- [Air Pollutants results in increased abundance of [Carbon Monoxide co-treated with Nitrogen Oxides co-treated with Sulfur Dioxide]] which results in increased expression of CLCA1 mRNA (PMID 29621558)
- [Air Pollutants results in increased abundance of Ozone] which results in increased expression of CLCA1 mRNA (PMID 26203683, 27106289, 34911549)
- [[Air Pollutants results in increased abundance of Particulate Matter] which co-treated with Ovalbumin] results in increased expression of CLCA1 mRNA (PMID 36068749)
- [Air Pollutants results in increased abundance of Particulate Matter] which results in increased expression of CLCA1 mRNA (PMID 29621558)
- [Air Pollutants results in increased abundance of [Ozone co-treated with Soot]] which results in increased expression of CLCA3A1 mRNA (PMID 34911549)
- [Air Pollutants results in increased abundance of Ozone] which results in increased expression of CLCA3A1 mRNA (PMID 34911549)
- [Air Pollutants results in increased abundance of Particulate Matter] which results in increased expression of CLCA3A2 mRNA (PMID 32846909)
- [Air Pollutants results in increased abundance of Ozone] which results in increased expression of CLCA4 mRNA (PMID 27106289)
- [Air Pollutants results in increased abundance of Particulate Matter] which results in increased expression of CLCA4A mRNA (PMID 29883952)
- [Air Pollutants results in increased abundance of [Ozone co-treated with Soot]] which results in decreased expression of CLCF1 mRNA (PMID 34911549)
- [Air Pollutants results in increased abundance of [Ozone co-treated with Soot]] which results in increased expression of CLCN5 mRNA (PMID 34911549)
- [Air Pollutants results in increased abundance of Ozone] which results in increased expression of CLCN5 mRNA (PMID 34911549)
- [Air Pollutants results in increased abundance of [Ozone co-treated with Soot]] which results in decreased expression of CLCN6 mRNA (PMID 34911549)
- [Air Pollutants results in increased abundance of Particulate Matter] which results in increased expression of CLCN6 mRNA (PMID 32579111)
- [Air Pollutants results in increased abundance of [Ozone co-treated with Soot]] which results in decreased expression of CLDN1 mRNA (PMID 34911549)
- [Air Pollutants results in increased abundance of Particulate Matter] which results in increased expression of CLDN1 mRNA (PMID 39002939)
- [Air Pollutants results in increased abundance of [Ozone co-treated with Soot]] which results in increased expression of CLDN11 mRNA (PMID 34911549)
- [Air Pollutants results in increased abundance of Particulate Matter] which results in increased expression of CLDN11 mRNA (PMID 39180775)
- [Air Pollutants results in increased abundance of Particulate Matter] which results in decreased expression of CLDN12 protein (PMID 32569800)
- [Air Pollutants results in increased abundance of Ozone] which results in decreased expression of CLDN15 mRNA (PMID 34911549)
- [Air Pollutants results in increased abundance of Particulate Matter] which results in decreased expression of CLDN15 protein (PMID 32569800)
- [Air Pollutants results in increased abundance of Ozone] which results in increased expression of CLDN18 mRNA (PMID 34911549)
- [Air Pollutants results in increased abundance of [Ozone co-treated with Soot]] which results in increased expression of CLDN2 mRNA (PMID 34911549)
- [Air Pollutants results in increased abundance of Ozone] which results in increased expression of CLDN2 mRNA (PMID 27106289, 34911549)
- [Air Pollutants results in increased abundance of Particulate Matter] which results in decreased expression of CLDN2 protein (PMID 32569800)
- [Air Pollutants results in increased abundance of Particulate Matter] which results in decreased expression of CLDN20 mRNA (PMID 32579111)
- [Air Pollutants results in increased abundance of Particulate Matter] which results in decreased expression of CLDN3 protein (PMID 32569800)
- [Air Pollutants results in increased abundance of Particulate Matter] which results in increased expression of CLDN34A mRNA (PMID 29883952)
- [Air Pollutants results in increased abundance of [Ozone co-treated with Soot]] which results in increased expression of CLDN4 mRNA (PMID 34911549)
- [Air Pollutants results in increased abundance of Ozone] which results in increased expression of CLDN4 mRNA (PMID 22066571, 27106289, 34911549)
- [Air Pollutants results in increased abundance of Soot] which results in decreased expression of CLDN4 mRNA (PMID 34911549)
- [Air Pollutants results in increased abundance of [Ozone co-treated with Soot]] which results in decreased expression of CLDN5 mRNA (PMID 34911549)
- [Air Pollutants results in increased abundance of Ozone] which results in decreased expression of CLDN5 mRNA (PMID 34911549)
- [Air Pollutants results in increased abundance of Particulate Matter] which results in decreased expression of CLDN5 protein (PMID 32569800)
- [Air Pollutants results in increased abundance of Particulate Matter] which results in increased expression of CLDN5 mRNA (PMID 29883952)
- [Air Pollutants results in increased abundance of [Ozone co-treated with Soot]] which results in increased expression of CLDN7 mRNA (PMID 34911549)
- [Air Pollutants results in increased abundance of Particulate Matter] which results in decreased expression of CLDN8 protein (PMID 32569800)
- [Air Pollutants results in increased abundance of Particulate Matter] which results in decreased expression of CLEC12A mRNA (PMID 36008994)
- [Air Pollutants results in increased abundance of Ozone] which results in decreased expression of CLEC12B mRNA (PMID 34911549)
- [Air Pollutants results in increased abundance of [Ozone co-treated with Soot]] which results in decreased expression of CLEC14A mRNA (PMID 34911549)
- [Air Pollutants results in increased abundance of Ozone] which results in decreased expression of CLEC14A mRNA (PMID 27106289, 34911549)
- [Air Pollutants results in increased abundance of Particulate Matter] which results in increased expression of CLEC14A mRNA (PMID 29883952)
- [Air Pollutants results in increased abundance of Ozone] which results in decreased expression of CLEC18A mRNA (PMID 27106289)
- [Air Pollutants results in increased abundance of [Ozone co-treated with Soot]] which results in decreased expression of CLEC1A mRNA (PMID 34911549)
- [Air Pollutants results in increased abundance of Ozone] which results in decreased expression of CLEC1A mRNA (PMID 34911549)
- [Air Pollutants results in increased abundance of Particulate Matter] which results in increased expression of CLEC1A mRNA (PMID 29883952)
- [Air Pollutants results in increased abundance of [Ozone co-treated with Soot]] which results in decreased expression of CLEC2D mRNA (PMID 34911549)
- [Air Pollutants results in increased abundance of Ozone] which results in decreased expression of CLEC2D mRNA (PMID 34911549)
- [Air Pollutants results in increased abundance of Particulate Matter] which results in increased expression of CLEC2D mRNA (PMID 36008994, 39002939)
- [Air Pollutants results in increased abundance of [Ozone co-treated with Soot]] which results in decreased expression of CLEC3B mRNA (PMID 34911549)
- [Air Pollutants results in increased abundance of [Ozone co-treated with Soot]] which results in decreased expression of CLEC4A1 mRNA (PMID 34911549)
- [Air Pollutants results in increased abundance of Ozone] which results in increased expression of CLEC4A1 mRNA (PMID 27106289)
- [Air Pollutants results in increased abundance of [Ozone co-treated with Soot]] which results in decreased expression of CLEC4A3 mRNA (PMID 34911549)
- [Air Pollutants results in increased abundance of Particulate Matter] which results in decreased expression of CLEC4A3 mRNA (PMID 36008994)
- [[Air Pollutants results in increased abundance of Particulate Matter] which co-treated with Ovalbumin] results in increased expression of CLEC4D mRNA (PMID 32846909)
- [Air Pollutants results in increased abundance of Soot] which results in increased expression of CLEC4D mRNA (PMID 34911549)
- [Air Pollutants results in increased abundance of Particulate Matter] which results in increased expression of CLEC4E mRNA (PMID 36008994)
- [Air Pollutants results in increased abundance of Soot] which results in increased expression of CLEC4E mRNA (PMID 34911549)
- [Air Pollutants results in increased abundance of Particulate Matter] which results in increased expression of CLEC4F mRNA (PMID 29883952)
- [Air Pollutants results in increased abundance of [Ozone co-treated with Soot]] which results in increased expression of CLEC4N mRNA (PMID 34911549)
- [Air Pollutants results in increased abundance of Ozone] which results in increased expression of CLEC4N mRNA (PMID 27106289, 34911549)
- [Air Pollutants results in increased abundance of Soot] which results in increased expression of CLEC4N mRNA (PMID 34911549)
- [Air Pollutants results in increased abundance of [Ozone co-treated with Soot]] which results in increased expression of CLEC5A mRNA (PMID 34911549)
- [Air Pollutants results in increased abundance of Ozone] which results in increased expression of CLEC5A mRNA (PMID 34911549)
- [Air Pollutants results in increased abundance of Particulate Matter] which results in increased expression of CLEC5A mRNA (PMID 32579111)
- [Air Pollutants results in increased abundance of Soot] which results in increased expression of CLEC5A mRNA (PMID 34911549)
- [Air Pollutants results in increased abundance of [Ozone co-treated with Soot]] which results in increased expression of CLEC7A mRNA (PMID 34911549)
- [Air Pollutants results in increased abundance of Ozone] which results in increased expression of CLEC7A mRNA (PMID 34911549)
- [Air Pollutants results in increased abundance of Soot] which results in increased expression of CLEC7A mRNA (PMID 34911549)
- [Air Pollutants results in increased abundance of [Ozone co-treated with Soot]] which results in decreased expression of CLIC4 mRNA (PMID 34911549)
- [Air Pollutants results in increased abundance of Particulate Matter] which results in increased expression of CLIC6 mRNA (PMID 32579111)
- [Air Pollutants results in increased abundance of Particulate Matter] which results in increased expression of CLIP2 mRNA (PMID 32579111)
- [Air Pollutants results in increased abundance of Particulate Matter] which results in increased expression of CLIP3 mRNA (PMID 32579111)
- [Air Pollutants results in increased abundance of [Ozone co-treated with Soot]] which results in increased expression of CLIP4 mRNA (PMID 34911549)
- [Air Pollutants results in increased abundance of Ozone] which results in increased expression of CLIP4 mRNA (PMID 34911549)
- [Air Pollutants results in increased abundance of [Ozone co-treated with Soot]] which results in decreased expression of CLK1 mRNA (PMID 34911549)
- [Air Pollutants results in increased abundance of Ozone] which results in decreased expression of CLK1 mRNA (PMID 34911549)
- [Air Pollutants results in increased abundance of [Ozone co-treated with Soot]] which results in decreased expression of CLK2 mRNA (PMID 34911549)
- [Air Pollutants results in increased abundance of [Ozone co-treated with Soot]] which results in decreased expression of CLK4 mRNA (PMID 34911549)
- [Air Pollutants results in increased abundance of Particulate Matter] which results in increased expression of CLN3 mRNA (PMID 32579111)
- [Air Pollutants results in increased abundance of Particulate Matter] which results in decreased expression of CLN5 mRNA (PMID 29883952)
- [Air Pollutants results in increased abundance of Particulate Matter] which results in increased expression of CLOCK mRNA (PMID 33241196)
- [Air Pollutants results in increased abundance of [Ozone co-treated with Soot]] which results in increased expression of CLPB mRNA (PMID 34911549)
- [Air Pollutants results in increased abundance of Ozone] which results in increased expression of CLPB mRNA (PMID 34911549)
- [Air Pollutants results in increased abundance of [Ozone co-treated with Soot]] which results in increased expression of CLSPN mRNA (PMID 34911549)
- [Air Pollutants results in increased abundance of Ozone] which results in increased expression of CLSPN mRNA (PMID 27106289, 34911549)
- [Air Pollutants results in increased abundance of Particulate Matter] which results in decreased expression of CLSPN mRNA (PMID 36008994)
- [Air Pollutants results in increased abundance of [Ozone co-treated with Soot]] which results in decreased expression of CLSTN1 mRNA (PMID 34911549)
- [Air Pollutants results in increased abundance of Particulate Matter] which results in increased expression of CLSTN1 mRNA (PMID 32579111)
- [Air Pollutants results in increased abundance of [Ozone co-treated with Soot]] which results in decreased expression of CLSTN2 mRNA (PMID 34911549)
- [Air Pollutants results in increased abundance of Ozone] which results in decreased expression of CLSTN2 mRNA (PMID 27106289)
- [Air Pollutants results in increased abundance of Particulate Matter] which results in increased expression of CLSTN3 mRNA (PMID 32579111)
- [Air Pollutants results in increased abundance of [Ozone co-treated with Soot]] which results in increased expression of CLU mRNA (PMID 34911549)
- [Air Pollutants results in increased abundance of Ozone] which results in increased expression of CLU mRNA (PMID 34911549)
- [Air Pollutants results in increased abundance of Particulate Matter] which results in increased expression of CLUH mRNA (PMID 32579111)
- [Air Pollutants results in increased abundance of [Ozone co-treated with Soot]] which results in increased expression of CLXN mRNA (PMID 34911549)
- [Air Pollutants results in increased abundance of Particulate Matter] which results in increased expression of CLYBL mRNA (PMID 32579111)
- [Air Pollutants results in increased abundance of [Ozone co-treated with Soot]] which results in decreased expression of CMAH mRNA (PMID 34911549)
- [Air Pollutants results in increased abundance of [Ozone co-treated with Soot]] which results in increased expression of CMBL mRNA (PMID 34911549)
- [Air Pollutants results in increased abundance of [Ozone co-treated with Soot]] which results in increased expression of CMC2 mRNA (PMID 34911549)
- [Air Pollutants results in increased abundance of [Ozone co-treated with Soot]] which results in decreased expression of CMKLR1 mRNA (PMID 34911549)
- [Air Pollutants results in increased abundance of [Ozone co-treated with Soot]] which results in increased expression of CMPK1 mRNA (PMID 34911549)
- [Air Pollutants results in increased abundance of Ozone] which results in increased expression of CMPK1 mRNA (PMID 34911549)
- [Air Pollutants results in increased abundance of Particulate Matter] which results in increased expression of CMPK1 mRNA (PMID 32579111)
- [Air Pollutants results in increased abundance of [Ozone co-treated with Soot]] which results in decreased expression of CMPK2 mRNA (PMID 34911549)
- [Air Pollutants results in increased abundance of Ozone] which results in decreased expression of CMPK2 mRNA (PMID 34911549)
- [Air Pollutants results in increased abundance of Particulate Matter] which results in increased expression of CMPK2 mRNA (PMID 36008994)
- [Air Pollutants results in increased abundance of Particulate Matter] which results in decreased expression of CMTM3 mRNA (PMID 29883952)
- [Air Pollutants results in increased abundance of Particulate Matter] which results in decreased expression of CMTM8 mRNA (PMID 29883952)
- [Air Pollutants results in increased abundance of Particulate Matter] which results in increased expression of CNBP mRNA (PMID 32579111)
- [Air Pollutants results in increased abundance of Ozone] which results in decreased expression of CNGA1 mRNA (PMID 27106289)
- [Air Pollutants results in increased abundance of [Ozone co-treated with Soot]] which results in increased expression of CNGA2 mRNA (PMID 34911549)
- [Air Pollutants results in increased abundance of Ozone] which results in increased expression of CNGA2 mRNA (PMID 34911549)
- [Air Pollutants results in increased abundance of Particulate Matter] which results in increased expression of CNIH1 mRNA (PMID 32579111)
- [Air Pollutants results in increased abundance of Ozone] which results in decreased expression of CNKSR3 mRNA (PMID 27106289)
- [Air Pollutants results in increased abundance of Ozone] which results in decreased expression of CNN1 mRNA (PMID 34911549)
- [Air Pollutants results in increased abundance of Particulate Matter] which results in increased expression of CNN3 mRNA (PMID 32579111)
- [Air Pollutants results in increased abundance of Ozone] which results in increased expression of CNNM2 mRNA (PMID 34911549)
- [Air Pollutants results in increased abundance of Particulate Matter] which results in increased expression of CNNM3 mRNA (PMID 32579111)
- [Air Pollutants results in increased abundance of Particulate Matter] which results in increased expression of CNNM4 mRNA (PMID 32579111)
- [Air Pollutants results in increased abundance of Particulate Matter] which results in increased expression of CNOT3 mRNA (PMID 32579111)
- [Air Pollutants results in increased abundance of [Ozone co-treated with Soot]] which results in decreased expression of CNR2 mRNA (PMID 34911549)
- [Air Pollutants results in increased abundance of Ozone] which results in decreased expression of CNRIP1 mRNA (PMID 34911549)
- [Air Pollutants results in increased abundance of [Ozone co-treated with Soot]] which results in increased expression of CNTD1 mRNA (PMID 34911549)
- [Air Pollutants results in increased abundance of Ozone] which results in increased expression of CNTD1 mRNA (PMID 34911549)
- [Air Pollutants results in increased abundance of [Ozone co-treated with Soot]] which results in decreased expression of CNTFR mRNA (PMID 34911549)
- [Air Pollutants results in increased abundance of Ozone] which results in decreased expression of CNTFR mRNA (PMID 34911549)
- [Air Pollutants results in increased abundance of Particulate Matter] which results in increased expression of CNTFR mRNA (PMID 32579111)
- [Air Pollutants results in increased abundance of Particulate Matter] which results in increased expression of CNTNAP1 mRNA (PMID 32579111)
- [Air Pollutants results in increased abundance of [Ozone co-treated with Soot]] which results in increased expression of CNTROB mRNA (PMID 34911549)
- [Air Pollutants results in increased abundance of Ozone] which results in increased expression of CNTROB mRNA (PMID 34911549)
- [Air Pollutants results in increased abundance of [Ozone co-treated with Soot]] which results in increased expression of COA3 mRNA (PMID 34911549)
- [Air Pollutants results in increased abundance of Particulate Matter] which results in increased expression of COBLL1 mRNA (PMID 34356074)
- [Air Pollutants results in increased abundance of Particulate Matter] which results in increased expression of COCH mRNA (PMID 34356074)
- [Air Pollutants results in increased abundance of Particulate Matter] which results in decreased expression of COG8 mRNA (PMID 29883952)
- [Air Pollutants results in increased abundance of [Carbon Monoxide co-treated with Nitrogen Oxides co-treated with Sulfur Dioxide]] which results in increased expression of COL11A1 mRNA (PMID 29621558)
- [Air Pollutants results in increased abundance of Particulate Matter] which affects the expression of COL11A1 mRNA (PMID 32636363)
- [Air Pollutants results in increased abundance of Particulate Matter] which results in increased expression of COL11A1 mRNA (PMID 29621558)
- [Air Pollutants results in increased abundance of [Ozone co-treated with Soot]] which results in increased expression of COL12A1 mRNA (PMID 34911549)
- [Air Pollutants results in increased abundance of Ozone] which results in increased expression of COL12A1 mRNA (PMID 27106289, 34911549)
- [Air Pollutants results in increased abundance of Particulate Matter] which results in decreased expression of COL12A1 mRNA (PMID 32780721)
- [Air Pollutants results in increased abundance of [Ozone co-treated with Soot]] which results in decreased expression of COL14A1 mRNA (PMID 34911549)
- [Air Pollutants results in increased abundance of Ozone] which results in increased expression of COL15A1 mRNA (PMID 27106289)
- [Air Pollutants results in increased abundance of Ozone] which results in increased expression of COL16A1 mRNA (PMID 27106289)
- [Air Pollutants results in increased abundance of Ozone] which results in decreased expression of COL17A1 mRNA (PMID 27106289)
- [Air Pollutants results in increased abundance of [Ozone co-treated with Soot]] which results in increased expression of COL1A1 mRNA (PMID 34911549)
- [Air Pollutants results in increased abundance of Ozone] which results in increased expression of COL1A1 mRNA (PMID 27106289, 34911549)
- [Air Pollutants results in increased abundance of Particulate Matter] promotes the reaction [PRKAA2 protein affects the expression of COL1A1 mRNA] (PMID 29753072)
- [Air Pollutants results in increased abundance of Particulate Matter] which results in increased expression of COL1A1 mRNA (PMID 29753072)
- [Air Pollutants results in increased abundance of Particulate Matter] which results in increased expression of COL1A1 protein (PMID 39979029)
- PRKAA2 protein affects the reaction [[Air Pollutants results in increased abundance of Particulate Matter] which results in increased expression of COL1A1 mRNA] (PMID 29753072)
- [PRKAA2 protein affects the susceptibility to [Air Pollutants results in increased abundance of Particulate Matter]] which affects the expression of COL1A1 mRNA (PMID 29753072)
- [Air Pollutants results in increased abundance of [Ozone co-treated with Soot]] which results in increased expression of COL1A2 mRNA (PMID 34911549)
- [Air Pollutants results in increased abundance of Ozone] which results in increased expression of COL1A2 mRNA (PMID 34911549)
- [Air Pollutants results in increased abundance of [Ozone co-treated with Soot]] which results in decreased expression of COL23A1 mRNA (PMID 34911549)
- [Air Pollutants results in increased abundance of Particulate Matter] which results in increased expression of COL27A1 mRNA (PMID 33241196)
- [Air Pollutants results in increased abundance of Particulate Matter] which results in increased expression of COL28A1 mRNA (PMID 29883952)
